Relations of Homo sapiens CCT7 in Comparative Toxicogenomics Database, through Pathway Commons
Gene-to-gene relations here were derived automatically, often by joining two papers through a shared chemical. They need not mean that one gene acts on the other.

CCT7 catalyses a step that precedes the step catalysed by ABCC4 [PMID 16156793, 24213632].
CCT7 controls production of 3',5'-cyclic GMP [PMID 24213632].
CCT7 has its state changed by ABCC1 [PMID 12018890, 23052202, 26598702]; AQP7 [PMID 11972053, 32406909]; AQP9 [PMID 11972053, 15336539, 16968895, 19100828, 19341753, 23563754 and 3 more]; AS3MT [PMID 28537708, 32406909]; CSF3 [PMID 22940758, 26598702]; CTSL [PMID 23968587, 32406909]; GSTO1 [PMID 16930657, 32406909]; OGA; PNP [PMID 12928150, 19248796, 32406909]; SLC2A1 [PMID 17064664, 26598702]; SLCO1B1 [PMID 16479312, 32406909].
CCT7 is affected by 2-methylcholine [PMID 21179406]; 4,4'-sulfonyldiphenol [PMID 34186270]; Arsenic Trioxide [PMID 26598702]; Bisphenol B [PMID 34186270]; CGP 52608 [PMID 28238834]; L-BMAA [PMID 29098664]; L-serine [PMID 29098664]; Zinc deficiency [PMID 15984569]; aflatoxin B1 [PMID 27153756]; all-trans-retinoic acid [PMID 33167477]; aminoglutethimide [PMID 26102013]; arsenite(3-) [PMID 32406909]; benzatropine [PMID 34122009]; bisphenol A [PMID 34186270]; bisphenol F [PMID 34186270]; cadmium atom [PMID 35301059]; clozapine [PMID 34122009]; coumarin [PMID 35688186]; diethylstilbestrol [PMID 36621641]; dinophysistoxin 1 [PMID 28939011]; doxorubicin [PMID 29385562]; enzyme inhibitor [PMID 23301498]; hydralazine [PMID 17183730]; ivermectin [PMID 32959892]; okadaic acid [PMID 28939011].
CCT7 is affected by ribonucleotide; sodium arsenite [PMID 29361514, 30528433, 33939924, 34032870]; valproic acid [PMID 17183730, 29154799].
CCT7 is in a complex with CAPRIN1; G3BP1; RORA.